Reaction: Peptides-holder + DIPEPTIDES = Peptidyl-Dipeptidase-Dcp-Substrates + H2O
Mass and charge balanced.
Compounds:
- Peptides-holder (MNXM1091371; seedM:cpd36163), C2H3NO2*2, charge 0, SMILES [*][NH2+][C@@H]([*])C(=O)[O-]
- DIPEPTIDES (MNXM511494; seedM:cpd26871), C4H6N2O3*2, charge 0, SMILES [*]C([NH3+])C(=O)NC([*])C(=O)[O-]
- Peptidyl-Dipeptidase-Dcp-Substrates (MNXM1091451; seedM:cpd36916), C6H7N3O4*4, charge 0, SMILES [*][NH2+][C@@H]([*])C(=O)N[C@@H]([*])C(=O)N[C@@H]([*])C(=O)[O-]
- H2O (WATER; mnx:WATER), H2O, charge 0, SMILES [H]O[H]

The same reaction in each source database:
- ModelSEED: H2O + Peptidyl-Dipeptidase-Dcp-Substrates = DIPEPTIDES + Peptides-holder

Names: peptidyl-dipeptidase Dcp
EC numbers: 3.4.15.5 (peptidyl-dipeptidase Dcp)
Source identifiers: ModelSEED rxn45974
MetaNetX MNXR186614
